Ligand: Npy
Organism: Mus musculus
Protein name: Pro-neuropeptide Y

Receptors in cell-cell communication lists:
- Npy1r (Neuropeptide Y receptor type 1): listed by Baccin 2020, Cain 2020, CellChatDB v2, CellTalkDB, ConnectomeDB2025, LIANA mouse consensus, NeuronChatDB, NicheNet v1, OmniPath ligrecextra, Skelly 2018, Yuzwa 2016; NPY signalling; secreted signaling; KEGG: mmu04080; Neuropeptide; inferred from the human pair; stimulation; secreted ligand; curators' verdict: not expressed; PMID 9001438, 15966750, 35165283, 7559383, 12007534, 9549761, 16189514, 23597562, 35507650
- Npy2r (Neuropeptide Y receptor type 2): listed by Baccin 2020, Cain 2020, CellChatDB v2, CellTalkDB, ConnectomeDB2025, LIANA mouse consensus, NeuronChatDB, NicheNet v1, OmniPath ligrecextra, Skelly 2018; NPY signalling; secreted signaling; KEGG: mmu04080; Neuropeptide; inferred from the human pair; stimulation; secreted ligand; curators' verdict: not expressed; PMID 9001438, 15966750, 7559383, 7592910, 8632753, 12007534, 9549761, 35507650, 36525977
- Npy5r (Neuropeptide Y receptor type 5): listed by Baccin 2020, Cain 2020, CellChatDB v2, CellTalkDB, ConnectomeDB2025, LIANA mouse consensus, NeuronChatDB, NicheNet v1, OmniPath ligrecextra, Skelly 2018; NPY signalling; secreted signaling; KEGG: mmu04080; Neuropeptide; inferred from the human pair; stimulation; secreted ligand; curators' verdict: not expressed; PMID 15583821, 15966750, 8824284, 12007534, 12417094, 11825645
- Npy4r (Neuropeptide Y receptor type 4): listed by Baccin 2020, Cain 2020, CellChatDB v2, CellTalkDB, ConnectomeDB2025, NicheNet v1, OmniPath ligrecextra, Skelly 2018; NPY signalling; secreted signaling; KEGG: mmu04080; inferred from the human pair; stimulation; secreted ligand; curators' verdict: not expressed; PMID 17979777, 15966750, 7592911, 7493937
- Npffr2 (Neuropeptide FF receptor 2): listed by Baccin 2020, Cain 2020, ConnectomeDB2025, LIANA mouse consensus, NicheNet v1, OmniPath ligrecextra, Skelly 2018; inferred from the human pair; predicted; secreted ligand; curators' verdict: not expressed; PMID 11325787, 12609745
- Prlhr (Prolactin-releasing peptide receptor): listed by Baccin 2020, Cain 2020, ConnectomeDB2025, LIANA mouse consensus, NicheNet v1, OmniPath ligrecextra, Skelly 2018; inferred from the human pair; inhibition; secreted ligand; curators' verdict: not expressed; PMID 15885496
- Fap (Prolyl endopeptidase FAP): listed by Baccin 2020, Cain 2020, CellTalkDB, LIANA mouse consensus, OmniPath ligrecextra, Skelly 2018; secreted ligand; curators' verdict: correct; PMID 26621486, 21314817
- Mc4r (Melanocortin receptor 4): listed by Baccin 2020, Cain 2020, LIANA mouse consensus, NicheNet v1, OmniPath ligrecextra, Skelly 2018; predicted; secreted ligand; curators' verdict: not expressed; PMID 12015205
- Gpr83 (G protein-coupled receptor 83): listed by CellChatDB v2, ConnectomeDB2025, LIANA mouse consensus, OmniPath ligrecextra; NPY signalling; secreted signaling; KEGG: mmu04080; inferred from the human pair; PMID 17240481
- Adra2a (Alpha-2A adrenergic receptor): listed by LIANA mouse consensus, NicheNet v1, OmniPath ligrecextra; predicted; PMID 32196115
- Mtnr1a (Melatonin receptor type 1A): listed by LIANA mouse consensus, NicheNet v1, OmniPath ligrecextra; predicted; PMID 32196115
- Dpp4 (Dipeptidyl peptidase 4): listed by CellTalkDB, LIANA mouse consensus; PMID 30759373
- Grm7 (Metabotropic glutamate receptor 7): listed by LIANA mouse consensus, NicheNet v1; predicted
- Npy6r (Neuropeptide Y receptor type 6): listed by CellChatDB v2, CellTalkDB; NPY signalling; secreted signaling; KEGG: mmu04080; PMID 17979777
- Ackr3 (Atypical chemokine receptor 3): listed by NicheNet v1; predicted
- Adora1 (Adenosine receptor A1): listed by NicheNet v1; predicted
- Adora3 (Adenosine receptor A3): listed by NicheNet v1; predicted
- Adra2b (Alpha-2B adrenergic receptor): listed by NicheNet v1; predicted
- Adra2c (Alpha-2C adrenergic receptor): listed by NicheNet v1; predicted
- Adrb1 (Beta-1 adrenergic receptor): listed by LIANA mouse consensus
- Adrb2 (Beta-2 adrenergic receptor): listed by LIANA mouse consensus
- Agtr2 (Type-2 angiotensin II receptor): listed by NicheNet v1; predicted
- Aplnr (Apelin receptor): listed by NicheNet v1; predicted
- Bdkrb1 (B1 bradykinin receptor): listed by NicheNet v1; predicted
- Bdkrb2 (B2 bradykinin receptor): listed by NicheNet v1; predicted
- C3ar1 (C3a anaphylatoxin chemotactic receptor): listed by NicheNet v1; predicted
- C5ar1 (C5a anaphylatoxin chemotactic receptor 1): listed by NicheNet v1; predicted
- Casr (Extracellular calcium-sensing receptor): listed by NicheNet v1; predicted
- Ccr1 (C-C chemokine receptor type 1): listed by NicheNet v1; predicted
- Ccr10 (C-C chemokine receptor type 10): listed by NicheNet v1; predicted
- Ccr2 (C-C chemokine receptor type 2): listed by NicheNet v1; predicted
- Ccr3 (Probable C-C chemokine receptor type 3): listed by NicheNet v1; predicted
- Ccr4 (C-C chemokine receptor type 4): listed by NicheNet v1; predicted
- Ccr5 (C-C chemokine receptor type 5): listed by NicheNet v1; predicted
- Ccr6 (C-C chemokine receptor type 6): listed by NicheNet v1; predicted
- Ccr7 (C-C chemokine receptor type 7): listed by NicheNet v1; predicted
- Ccr8 (C-C chemokine receptor type 8): listed by NicheNet v1; predicted
- Ccr9 (C-C chemokine receptor type 9): listed by NicheNet v1; predicted
- Chrm2 (Muscarinic acetylcholine receptor M2): listed by NicheNet v1; predicted
- Chrm4 (Muscarinic acetylcholine receptor M4): listed by NicheNet v1; predicted
- Cnr1 (Cannabinoid receptor 1): listed by NicheNet v1; predicted
- Cnr2 (Cannabinoid receptor 2): listed by NicheNet v1; predicted
- Cxcr1 (C-X-C chemokine receptor type 1): listed by NicheNet v1; predicted
- Cxcr2 (C-X-C chemokine receptor type 2): listed by NicheNet v1; predicted
- Cxcr3 (C-X-C chemokine receptor type 3): listed by NicheNet v1; predicted
- Cxcr4 (C-X-C chemokine receptor type 4): listed by NicheNet v1; predicted
- Cxcr5 (C-X-C chemokine receptor type 5): listed by NicheNet v1; predicted
- Cxcr6 (C-X-C chemokine receptor type 6): listed by NicheNet v1; predicted
- Drd2 (Dopamine receptor D2): listed by NicheNet v1; predicted
- Drd3 (Dopamine receptor D3): listed by NicheNet v1; predicted
- Drd4 (Dopamine receptor D4): listed by NicheNet v1; predicted
- Fpr1 (N-formyl peptide receptor 1): listed by NicheNet v1; predicted
- Fpr2 (Formyl peptide receptor 2): listed by NicheNet v1; predicted
- G5E8D5: listed by OmniPath ligrecextra; PMID 32196115
- Gabbr1 (Gamma-aminobutyric acid type B receptor subunit 1): listed by NicheNet v1; predicted
- Gabbr2 (Gamma-aminobutyric acid type B receptor subunit 2): listed by NicheNet v1; predicted
- Galr1 (Galanin receptor type 1): listed by NicheNet v1; predicted
- Galr2 (Galanin receptor type 2): listed by NicheNet v1; predicted
- Galr3 (Galanin receptor type 3): listed by NicheNet v1; predicted
- Gper1 (G protein-coupled estrogen receptor 1): listed by NicheNet v1; predicted
- Gpr17 (Uracil nucleotide/cysteinyl leukotriene receptor): listed by NicheNet v1; predicted
- Gpr18 (N-arachidonyl glycine receptor): listed by NicheNet v1; predicted
- Gpr55 (G protein-coupled receptor 55): listed by NicheNet v1; predicted
- Grm2 (Metabotropic glutamate receptor 2): listed by NicheNet v1; predicted
- Grm3 (Metabotropic glutamate receptor 3): listed by NicheNet v1; predicted
- Grm4 (Metabotropic glutamate receptor 4): listed by NicheNet v1; predicted
- Grm6 (Metabotropic glutamate receptor 6): listed by NicheNet v1; predicted
- Grm8 (Metabotropic glutamate receptor 8): listed by NicheNet v1; predicted
- Hcar1 (Hydroxycarboxylic acid receptor 1): listed by NicheNet v1; predicted
- Hcar2 (Hydroxycarboxylic acid receptor 2): listed by NicheNet v1; predicted
- Hcrtr1 (Orexin/Hypocretin receptor type 1): listed by NicheNet v1; predicted
- Hrh3 (Histamine H3 receptor): listed by NicheNet v1; predicted
- Hrh4 (Histamine H4 receptor): listed by NicheNet v1; predicted
- Htr1a (5-hydroxytryptamine receptor 1A): listed by NicheNet v1; predicted
- Htr1b (5-hydroxytryptamine receptor 1B): listed by NicheNet v1; predicted
- Htr1d (5-hydroxytryptamine receptor 1D): listed by NicheNet v1; predicted
- Htr1f (5-hydroxytryptamine receptor 1F): listed by NicheNet v1; predicted
- Htr5a (5-hydroxytryptamine receptor 5A): listed by NicheNet v1; predicted
- Lpar1 (Lysophosphatidic acid receptor 1): listed by NicheNet v1; predicted
- Lpar2 (Lysophosphatidic acid receptor 2): listed by NicheNet v1; predicted
- Lpar3 (Lysophosphatidic acid receptor 3): listed by NicheNet v1; predicted
- Lpar5 (Lysophosphatidic acid receptor 5): listed by NicheNet v1; predicted
- Mchr1 (Melanin-concentrating hormone receptor 1): listed by NicheNet v1; predicted
- Mtnr1b (Melatonin receptor type 1B): listed by NicheNet v1; predicted
- Nmur1 (Neuromedin-U receptor 1): listed by NicheNet v1; predicted
- Nmur2 (Neuromedin-U receptor 2): listed by NicheNet v1; predicted
- Npbwr1 (Neuropeptides B/W receptor type 1): listed by NicheNet v1; predicted
- Oprd1 (Delta-type opioid receptor): listed by NicheNet v1; predicted
- Oprk1 (Kappa-type opioid receptor): listed by NicheNet v1; predicted
- Oprl1 (Nociceptin receptor): listed by NicheNet v1; predicted
- Oprm1 (Mu-type opioid receptor): listed by NicheNet v1; predicted
- Oxgr1 (2-oxoglutarate receptor 1): listed by NicheNet v1; predicted
- P2ry12 (P2Y purinoceptor 12): listed by NicheNet v1; predicted
- P2ry13 (P2Y purinoceptor 13): listed by NicheNet v1; predicted
- P2ry14 (P2Y purinoceptor 14): listed by NicheNet v1; predicted
- P2ry4 (P2Y purinoceptor 4): listed by NicheNet v1; predicted
- Pgr15l: listed by CellChatDB v2; NPY signalling; secreted signaling; KEGG: mmu04080
- Ptgdr2 (Prostaglandin D2 receptor 2): listed by NicheNet v1; predicted
- Ptger3 (Prostaglandin E2 receptor EP3 subtype): listed by NicheNet v1; predicted
- Rxfp3 (Relaxin-3 receptor 1): listed by NicheNet v1; predicted
- Rxfp4 (Relaxin-3 receptor 2): listed by NicheNet v1; predicted
- S1pr1 (Sphingosine 1-phosphate receptor 1): listed by NicheNet v1; predicted
- S1pr2 (Sphingosine 1-phosphate receptor 2): listed by NicheNet v1; predicted
- S1pr3 (Sphingosine 1-phosphate receptor 3): listed by NicheNet v1; predicted
- S1pr4 (Sphingosine 1-phosphate receptor 4): listed by NicheNet v1; predicted
- S1pr5 (Sphingosine 1-phosphate receptor 5): listed by NicheNet v1; predicted
- Sstr1 (Somatostatin receptor type 1): listed by NicheNet v1; predicted
- Sstr2 (Somatostatin receptor type 2): listed by NicheNet v1; predicted
- Sstr3 (Somatostatin receptor type 3): listed by NicheNet v1; predicted
- Sstr4 (Somatostatin receptor type 4): listed by NicheNet v1; predicted
- Sstr5 (Somatostatin receptor type 5): listed by NicheNet v1; predicted
- Sucnr1 (Succinate receptor 1): listed by NicheNet v1; predicted
- Tas2r108: listed by NicheNet v1; predicted
- Tas2r114 (Taste receptor type 2 member 114): listed by NicheNet v1; predicted
- Tas2r118: listed by NicheNet v1; predicted
- Tas2r119 (Taste receptor type 2 member 119): listed by NicheNet v1; predicted
- Tas2r120 (Taste receptor type 2 member 120): listed by NicheNet v1; predicted
- Tas2r121: listed by NicheNet v1; predicted
- Tas2r126: listed by NicheNet v1; predicted
- Tas2r130: listed by NicheNet v1; predicted
- Tas2r135 (Taste receptor type 2 member 135): listed by NicheNet v1; predicted
- Tas2r136 (Taste receptor type 2 member 136): listed by NicheNet v1; predicted
- Tas2r137: listed by NicheNet v1; predicted
- Tas2r138: listed by NicheNet v1; predicted
- Tas2r139: listed by NicheNet v1; predicted
- Tas2r140 (Taste receptor type 2 member 140): listed by NicheNet v1; predicted
- Tas2r144: listed by NicheNet v1; predicted